Left side:
- (8Z,11Z,14Z)-eicosatrienoate [all-cis-icosa-8,11,14-trienoate]: CHEBI:71589; formula C20H33O2, charge -1; SMILES CCCCC/C=C\C/C=C\C/C=C\CCCCCCC(=O)[O-]
- ATP [ATP(4−)]: CHEBI:30616; formula C10H12N5O13P3, charge -4; SMILES Nc1ncnc2c1ncn2[C@@H]1O[C@H](COP(=O)([O-])OP(=O)([O-])OP(=O)([O-])[O-])[C@@H](O)[C@H]1O
- CoA [coenzyme A(4−)]: CHEBI:57287; formula C21H32N7O16P3S, charge -4; SMILES CC(C)(COP(=O)([O-])OP(=O)([O-])OC[C@H]1O[C@@H](n2cnc3c(N)ncnc32)[C@H](O)[C@@H]1OP(=O)([O-])[O-])[C@@H](O)C(=O)NCCC(=O)NCCS
Right side:
- (8Z,11Z,14Z)-eicosatrienoyl-CoA [(8Z,11Z,14Z)-icosatrienoyl-CoA(4−)]: CHEBI:74264; formula C41H64N7O17P3S, charge -4; SMILES CCCCC/C=C\C/C=C\C/C=C\CCCCCCC(=O)SCCNC(=O)CCNC(=O)[C@H](O)C(C)(C)COP(=O)([O-])OP(=O)([O-])OC[C@H]1O[C@@H](n2cnc3c(N)ncnc32)[C@H](O)[C@@H]1OP(=O)([O-])[O-]
- AMP [adenosine 5'-monophosphate(2−)]: CHEBI:456215; formula C10H12N5O7P, charge -2; SMILES Nc1ncnc2c1ncn2[C@@H]1O[C@H](COP(=O)([O-])[O-])[C@@H](O)[C@H]1O
- diphosphate [diphosphate(3−)]: CHEBI:33019; formula HO7P2, charge -3; SMILES O=P([O-])([O-])OP(=O)([O-])O
Reaction SMILES (left to right): CCCCC/C=C\C/C=C\C/C=C\CCCCCCC(=O)[O-].NC1=NC=NC2=C1N=CN2[C@@H]1O[C@H](COP(=O)([O-])OP(=O)([O-])OP(=O)([O-])[O-])[C@@H](O)[C@H]1O.CC(C)(COP(=O)([O-])OP(=O)([O-])OC[C@H]1O[C@@H](N2C=NC3=C2N=CN=C3N)[C@H](O)[C@@H]1OP(=O)([O-])[O-])[C@@H](O)C(=O)NCCC(=O)NCCS>>CCCCC/C=C\C/C=C\C/C=C\CCCCCCC(=O)SCCNC(=O)CCNC(=O)[C@H](O)C(C)(C)COP(=O)([O-])OP(=O)([O-])OC[C@H]1O[C@@H](N2C=NC3=C2N=CN=C3N)[C@H](O)[C@@H]1OP(=O)([O-])[O-].NC1=NC=NC2=C1N=CN2[C@@H]1O[C@H](COP(=O)([O-])[O-])[C@@H](O)[C@H]1O.O=P([O-])([O-])OP(=O)([O-])O
Status: approved, chemically balanced.

Enzymes curated in Swiss-Prot (8 proteins, 5 organisms):
- Homo sapiens (Human): ACSBG1, Long-chain-fatty-acid--CoA ligase ACSBG1 (Q96GR2; physiological direction left-to-right; curator inference; PMID:12975357); ACSL6, Long-chain-fatty-acid--CoA ligase 6 (Q9UKU0; physiological direction left-to-right; experimental; PMID:34602568)
- Bos taurus (Bovine): ACSBG1, Long-chain-fatty-acid--CoA ligase ACSBG1 (Q2KHW5; physiological direction left-to-right; by similarity)
- Macaca fascicularis (Crab-eating macaque) (Cynomolgus monkey): ACSBG1, Long-chain-fatty-acid--CoA ligase ACSBG1 (Q4R4P9; physiological direction left-to-right; by similarity)
- Mus musculus (Mouse): Acsl6, Long-chain-fatty-acid--CoA ligase 6 (Q91WC3; physiological direction left-to-right; by similarity); Acsbg1, Long-chain-fatty-acid--CoA ligase ACSBG1 (Q99PU5; physiological direction left-to-right; by similarity)
- Rattus norvegicus (Rat): Acsl6, Long-chain-fatty-acid--CoA ligase 6 (P33124; physiological direction left-to-right; by similarity); Acsbg1, Long-chain-fatty-acid--CoA ligase ACSBG1 (Q924N5; physiological direction left-to-right; by similarity)

Literature: PMID:34602568

These participants make up RHEA:87347: (8Z,11Z,14Z)-eicosatrienoate + ATP + CoA = (8Z,11Z,14Z)-eicosatrienoyl-CoA + AMP + diphosphate
Specific form of: a long-chain fatty acid + ATP + CoA = a long-chain fatty acyl-CoA + AMP + diphosphate (RHEA:15421)
